BioModels BIOMD0000000933: Kosiuk2015-Geometric analysis of the Goldbeter minimal model for the embryonic cell cycle

Organism: unclassified eukaryotes
Publication: PMID 26100376
Annotated as: NCIT:C20626, NCIT:C16864, GO:0007049

A minimal model describing the embryonic cell division cycle at the molecular level in eukaryotes is analyzed mathematically. It is known from numerical simulations that the corresponding three-dimensional system of ODEs has periodic solutions in certain parameter regimes. We prove the existence of a stable limit cycle and provide a detailed description on how the limit cycle is generated. The limit cycle corresponds to a relaxation oscillation of an auxiliary system, which is singularly perturbed and has the same orbits as the original model. The singular perturbation character of the auxiliary problem is caused by the occurrence of small Michaelis constants in the model. Essential pieces of the limit cycle of the auxiliary problem consist of segments of slow motion close to several branches of a two dimensional critical manifold which are connected by fast jumps. In addition, a new phenomenon of exchange of stability occurs at lines, where the branches of the two-dimensional critical manifold intersect. This novel type of relaxation oscillations is studied by combining standard results from geometric singular perturbation with several suitable blow-up transformations.

Compartments: compartment (size 1)

Species
- C: initial 0.3; NCIT:C17349
- M: initial 0
- X: initial 0

Reactions
1. Production of Cyclin: (nothing) => C
   modifier: X (lowers the rate)
   rate = compartment * Rate_Law_for_reaction_for_Cyclin__C(X, C)
   NCIT:C61408
2. Cdc2 kinase activation: (nothing) => M
   modifier: C
   rate = compartment * Rate_Law_for_reaction_for__active_cdc2_kinase__M(M, C, epislon)
   GO:0072376
3. activation of cyclin protease: (nothing) => X
   modifier: M
   rate = compartment * Rate_Law_for_reaction_for_active_cyclin_protease__X(X, M, epislon)
   GO:0072376

Rules and equations
- V1C = VM1 * C / (Kc + C)
- V3M = VM3 * M

Functions
- Rate_Law_for_reaction_for_Cyclin__C(X, C) = 1 / 4 * (1 - X - C)
- Rate_Law_for_reaction_for__active_cdc2_kinase__M(M, C, epislon) = 6 * C / (1 + 2 * C) * (1 - M) / (epislon + 1 - M) - 3 / 2 * M / (epislon + M)
- Rate_Law_for_reaction_for_active_cyclin_protease__X(X, M, epislon) = M * (1 - X) / (epislon + 1 - X) - 7 / 10 * X / (epislon + X)

Parameters
kd = 0.25; vi = 0.25; Kc = 0.5; Kd = 0; VM1 = 3; V2 = 1.5; VM3 = 1; V4 = 0.7; vd = 0.25; kj = 0.001; j = 1; epislon = 0.001